B4GALT5 (Homo sapiens): relations recorded in KEGG
These relations were computed from reaction records, so a cited paper may support only one of the underlying steps.

B4GALT5 catalyses a step that follows the step catalysed by A4GALT; ABO; B3GALT4; B3GALT5; B4GALT3.
B4GALT5 catalyses a step that precedes the step catalysed by A4GALT [PMID 10748143, 12888565, 23882130, 24498430, 33673027]; ABO; ALG13; ALG14; ALG5; B3GALNT1; B3GALT4; B3GALT5; B3GLCT; B4GALNT1; B4GALT3; CHPF2; CHSY1; CSGALNACT2; DPM2; EXT1; EXTL1; EXTL3; GBGT1; GCNT3; GCNT4; GXYLT1; LFNG; MGAT1; MGAT2.
B4GALT5 catalyses a step that precedes the step catalysed by MGAT3; MGAT4B; MGAT4C; MGAT5; MGAT5B; OGT; PIGA; PIGC; PIGH; PIGP; PIGQ; PIGY; PLOD3; POGLUT1; POMGNT1.